Relations of Homo sapiens CENPV in Comparative Toxicogenomics Database, through Pathway Commons
Gene-to-gene relations here were derived automatically, often by joining two papers through a shared chemical. They need not mean that one gene acts on the other.

CENPV has its expression controlled by FGF2 [PMID 37664457]; NOG [PMID 27188386].
CENPV is affected by (-)-demecolcine [PMID 23649840]; 17beta-estradiol [PMID 20660070]; 2,3,7,8-tetrachlorodibenzodioxine [PMID 21215274, 21632981]; 2-amino-14,16-dimethyloctadecan-3-ol [PMID 32044396]; acrolein [PMID 32699268]; all-trans-retinoic acid [PMID 23724009]; alpha-pinene [PMID 32699268]; benzatropine [PMID 34122009]; benzo[a]pyrene [PMID 20106945, 21632981, 27901495]; bis(2-ethylhexyl) phthalate [PMID 31163220]; bisphenol A [PMID 24534842, 25181051, 29275510, 31601247, 33221593, 35598803]; caffeine [PMID 35688186]; carbamazepine [PMID 25979313]; cisplatin [PMID 24280081]; clozapine [PMID 34122009]; cobalt dichloride [PMID 19320972]; coumarin [PMID 35688186]; cyclosporin A [PMID 20106945, 27989131]; dioxygen [PMID 26516004]; dorsomorphin [PMID 27188386]; doxorubicin [PMID 29803840]; entinostat [PMID 26272509, 27188386]; ethyl methanesulfonate [PMID 23649840]; formaldehyde [PMID 23649840]; ivermectin [PMID 32959892].
CENPV is affected by lead(0) [PMID 28903495]; nickel atom [PMID 25583101]; ozone [PMID 32699268]; paracetamol [PMID 21420995, 22230336]; phenylmercury acetate [PMID 27188386]; progesterone [PMID 20660070]; silicon dioxide [PMID 25895662]; trichostatin A [PMID 24935251, 26272509, 27188386]; valproic acid [PMID 19101580, 23179753, 24383497, 24935251, 25192806, 25979313 and 4 more]; volatile organic compound [PMID 32699268].